Organism: Mus musculus
Source: miRTarBase
Content: experimentally tested microRNA to target interactions; genes are those of the organism named

Weak evidence from HITS-CLIP, PMID 21258322 (2):
Als2cl, Gpatch8

microRNA: mmu-miR-5118
